YAP1 (Homo sapiens): relations recorded in PhosphoSitePlus

YAP1 has its phosphorylation controlled by ABL1 [PMID 18280240, 18701449, 20190765, 20562096, 23852372, 25361080 and 16 more]; AKT1 [PMID 12535517, 16674116, 18565851, 18640976, 18669648, 19141641 and 175 more]; ATM [PMID 20562096, 21983960, 28481329, 34253611, 35041461, 35723276]; AURKA [PMID 22251793, 22424773, 23186163, 24658687, 24719451, 25601544 and 16 more]; CDK1 [PMID 16674116, 18077418, 18669648, 19648646, 19651622, 19664995 and 43 more]; CSNK1D [PMID 20048001, 22424773, 22617229, 24719451, 24782546, 27251275 and 1 more]; CSNK1E [PMID 22424773, 22617229, 24719451, 24782546, 27251275, 36828627]; FRK [PMID 18280240, 18701449, 20190765, 20562096, 21983960, 23852372 and 14 more]; IKBKE [PMID 21712546, 24719451, 25159151, 28481329]; LATS1 [PMID 12535517, 15302935, 16674116, 18158288, 18220336, 18452278 and 212 more]; LATS2 [PMID 12535517, 15302935, 16674116, 17974916, 18220336, 18452278 and 214 more]; MAPK8 [PMID 21364637]; MAPK9 [PMID 16674116, 18669648, 19648646, 19651622, 20068231, 20736484 and 25 more]; MTOR [PMID 34343821]; NEK2 [PMID 18669648, 20736484, 21712546, 24782546, 25159151, 26933062 and 1 more]; NLK [PMID 16674116, 18669648, 20736484, 21712546, 24275569, 24812269 and 9 more]; PLK1 [PMID 28171658, 32271880]; PRKAA1 [PMID 16674116, 18452278, 18491316, 18669648, 18707149, 19141641 and 38 more]; PRKCZ [PMID 15302935, 16674116, 18220336, 18640976, 19141641, 19276368 and 51 more]; SRC [PMID 18280240, 18701449, 20190765, 20562096, 23852372, 25361080 and 16 more]; STK11 [PMID 12535517, 16674116, 18565851, 18640976, 18669648, 19141641 and 175 more]; STK26 [PMID 15302935, 16674116, 18640976, 19648646, 19764811, 20736484 and 18 more]; STK3 [PMID 12535517, 16674116, 18565851, 18640976, 18669648, 19141641 and 175 more]; STK38 [PMID 12535517, 15302935, 16674116, 18220336, 18452278, 18491316 and 209 more]; STK38L [PMID 12535517, 16674116, 18565851, 18640976, 18669648, 19141641 and 175 more].
YAP1 has its phosphorylation controlled by ULK1 [PMID 34345207]; YES1 [PMID 18280240, 18701449, 20190765, 20562096, 21983960, 23852372 and 14 more].
YAP1 has its state changed by LATS1 [PMID 12535517, 15302935, 16674116, 18158288, 18220336, 18452278 and 213 more]; SRC [PMID 14765127, 18280240, 18701449, 20190765, 20562096, 23852372 and 17 more]; YES1 [PMID 14765127, 18280240, 18701449, 20190765, 20562096, 21983960 and 15 more].